Curated chemical-gene interactions, Comparative Toxicogenomics Database
Organism: Sus scrofa

The compound results in decreased activity of protein:
- PRKACA (PMID 39068997)

Effects on cell and tissue processes:
- the compound affects ATP metabolic process, in Spermatozoa (PMID 39068997)
- [the compound affects ATP metabolic process] which results in decreased abundance of Adenosine Triphosphate, in Spermatozoa, Intracellular Space (PMID 39068997)
- the compound results in decreased peptidyl-tyrosine phosphorylation, in Spermatozoa (PMID 39068997)
- the compound affects sperm capacitation, in Spermatozoa (PMID 39068997)
- the compound results in decreased sperm motility, in Semen (PMID 39068997)

Compound: Ethylene Oxide (MeSH D005027)
